RALB (Homo sapiens): relations recorded in Comparative Toxicogenomics Database
Pathway Commons computed the links between genes from records about chemicals. Many just mean that two genes share a chemical or a treatment in the cited papers.

RALB has its expression controlled by NOG [PMID 27188386].
RALB is affected by 17beta-estradiol [PMID 22217510]; 2,2',4,4'-Tetrabromodiphenyl ether [PMID 31675489]; 2,3,7,8-tetrachlorodibenzodioxine [PMID 16054898, 20106945, 20959002, 21215274, 21632981]; 2,4,6-tribromophenol [PMID 31675489]; 3,3',5,5'-tetrabromobisphenol A [PMID 31675489]; 4,4'-sulfonyldiphenol [PMID 31601247]; 5-aza-2'-deoxycytidine [PMID 23300844]; Glyphosate [PMID 31295307]; Resveratrol [PMID 23557933]; acetylsalicylic acid [PMID 11906190]; aflatoxin B1 [PMID 30157460]; all-trans-retinoic acid [PMID 33167477]; benzo[a]pyrene [PMID 22228805, 26238291, 27901495]; bisphenol A [PMID 31629898]; chloropicrin [PMID 26352163]; cisplatin [PMID 23300844]; copper(II) sulfate [PMID 19549813]; cyclosporin A [PMID 25562108]; decabromodiphenyl ether [PMID 31675489]; dorsomorphin [PMID 27188386]; doxorubicin [PMID 29803840]; fulvestrant [PMID 31601247]; ivermectin [PMID 32959892]; nickel sulfate [PMID 16780908]; norethisterone acetate [PMID 22217510].
RALB is affected by phenol red [PMID 31629898]; quercetin [PMID 21632981]; temozolomide [PMID 31758290]; thapsigargin [PMID 29453283]; trichostatin A [PMID 27188386]; vorinostat [PMID 27188386].